GADD45GIP1 (Homo sapiens): relations recorded in PhosphoSitePlus

GADD45GIP1 has its phosphorylation controlled by CSNK2A1 [PMID 17069992].